Variant: IL23R mutation
KEGG variant 149233v1, Homo sapiens
Type: Loss of function
Gene: IL23R  interleukin 23 receptor

[Variations]
- mutations; OmimVar: 607562

[Networks]
- JAK-STAT signaling (nt06518)

[Diseases]
- Inflammatory bowel disease (IBD) (H01227)

[References]
- de Lange KM and Barrett JC. Understanding inflammatory bowel disease via immunogenetics. J Autoimmun 64:91-100 (2015) doi:10.1016/j.jaut.2015.07.013
- Cho JH. The genetics and immunopathogenesis of inflammatory bowel disease. Nat Rev Immunol 8:458-66 (2008) doi:10.1038/nri2340
- Neurath MF. Cytokines in inflammatory bowel disease. Nat Rev Immunol 14:329-42 (2014) doi:10.1038/nri3661
